21-Hydroxypregn-4-ene-3,20-dione hydrogen succinate
KEGG compound C15425
Also called: 21-(3-Carboxy-1-oxopropoxy)pregn-4-ene-3,20-dione; 11-Deoxycorticosterone hydrogen succinate

## Properties
  Formula: C25H34O6
  Exact mass: 430.2355
  Mol weight: 430.53

## Cross-references
  PubChem: 17396422
  ChEBI: 62112
  NIKKAJI: J227.113C
